A compound

## Properties
- Formula: C18H16ClNO5
- Exact mass: 361.0717
- Mol weight: 361.7763

## Classification
- Pesticides > Obsolete pesticides > Herbicides > Others

Name of this compound: Fenoxaprop-ethyl
KEGG compound C11024
Also called: Fenoxaprop ethyl

## Cross-references
- CAS: 66441-23-4
- PubChem: 13207
- ChEBI: 5008
- NIKKAJI: J211.539E
